Pathway figure: Non-coding RNAs in Alzheimer’s Disease: From Regulated Mechanism to Therapeutic Targets and Diagnostic Biomarkers
Paper: The Role of Non-coding RNAs in Alzheimer’s Disease: From Regulated Mechanism to Therapeutic Targets and Diagnostic Biomarkers. Yuan Zhang, et al. Front Aging Neurosci. 2021;13:654978. PMC8283767, F1

Caption: (A) The molecular mechanisms of the PIWI-piRNA pathway. The PIWI protein and piRNA form a complex. (i) Gene silencing at the transcriptional level. The PIWI-piRNA complex through recruiting a chromatin methylation complex to the nucleus, often serve as repressive chromatin modification. (ii) Gene silencing at the posttranscriptional level. PIWI protein serve as the endonuclease activity to inducing the cleavage of the target mRNAs in the cytoplasm. (iii) PiRNAs through binding to lncRNAs, release miRNAs from the binding sites of lncRNAs to induce target mRNA degradation. (B) Mechanisms of lncRNA-miRNA interaction. (i) LncRNAs act as miRNAs sponges. LncRNAs can sponges miRNAs through miRNA reaction elements (MREs) and suppress the targeting mRNAs degradation mediated by miRNAs. (ii) LncRNAs can function as miRNA precursors that generate specific miRNAs by intracellular RNA splicing and enhance the posttranscriptional regulation of target mRNAs. (iii) MiRNAs in RISCs can target and reduce some lncRNAs stability through imperfect base-pairing. (C) (i) CircRNAs function as miRNA sponges to bind to miRNAs and inhibit target mRNAs degradation. (ii) CircRNAs interact with the Pol II complex in the nucleus to influence mRNA transcriptional levels. (iii) CircRNAs bind to RNA-binding proteins (RBPs) to influence mRNA transcriptional levels. (iv) CircRNAs function as mRNA trap to influence mRNA splicing and protein translation.
